Glycerophospholipid Metabolism in Escherichia coli UMN026 (part 2 of 2)
Subsystem of iECUMN_1333, a genome-scale metabolic model of Escherichia coli UMN026. It holds 246 reactions and 24 genes.

125. 2-acyl-glycerophospho-glycerol acyltransferase (n-C18:1) (2AGPGAT181)
   2-Acyl-sn-glycero-3-phosphoglycerol (n-C18:1) + ATP + Octadecenoate (n-C18:1) -> AMP + Phosphatidylglycerol (dioctadec-11-enoyl, n-C18:1) + Diphosphate  (cytosol)
   Genes: aas

126. Aldose reductase (acetol) (ALR4x)
   Acetol cytosol + H+ + NADH -> (R)-Propane-1,2-diol + NAD+  (cytosol)
   Genes: gldA

127. Glycerophosphodiester phosphodiesterase (Glycerophosphocholine) (GPDDA1), EC 3.1.4.46, 3.1.4.2
   Sn-Glycero-3-phosphocholine + H2O -> Choline + Glycerol 3-phosphate + H+  (cytosol)
   Genes: ugpQ

128. Glycerophosphodiester phosphodiesterase (Glycerophosphocholine) (GPDDA1pp), EC 3.1.4.46, 3.1.4.2
   Sn-Glycero-3-phosphocholine + H2O -> Choline + Glycerol 3-phosphate + H+  (periplasm)
   Genes: glpQ

129. Glycerophosphodiester phosphodiesterase (Glycerophosphoserine) (GPDDA3), EC 3.1.4.46
   Glycerophosphoserine + H2O -> Glycerol 3-phosphate + H+ + L-Serine  (cytosol)
   Genes: ugpQ

130. Glycerophosphodiester phosphodiesterase (Glycerophosphoserine) (GPDDA3pp), EC 3.1.4.46
   Glycerophosphoserine + H2O -> Glycerol 3-phosphate + H+ + L-Serine  (periplasm)
   Genes: glpQ

131. Glycerophosphodiester phosphodiesterase (Glycerophosphoinositol) (GPDDA5), EC 3.1.4.44
   Sn-Glycero-3-phospho-1-inositol + H2O -> Glycerol 3-phosphate + H+ + Myo-Inositol  (cytosol)
   Genes: ugpQ

132. Glycerophosphodiester phosphodiesterase (Glycerophosphoinositol) (GPDDA5pp), EC 3.1.4.44
   Sn-Glycero-3-phospho-1-inositol + H2O -> Glycerol 3-phosphate + H+ + Myo-Inositol  (periplasm)
   Genes: glpQ

133. Lysophospholipase L2 (2-acylglycerophosphotidate, n-C12:0) (LPLIPAL2A120), EC 3.1.1.5
   2-dodecanoyl-sn-glycerol 3-phosphate + H2O -> Dodecanoate (n-C12:0) + Glycerol 3-phosphate + 2 H+  (cytosol)
   Genes: pldB

134. Lysophospholipase L2 (2-acylglycerophosphotidate, n-C14:0) (LPLIPAL2A140), EC 3.1.1.5
   2-tetradecanoyl-sn-glycerol 3-phosphate + H2O -> Glycerol 3-phosphate + 2 H+ + Tetradecanoate (n-C14:0)  (cytosol)
   Genes: pldB

135. Lysophospholipase L2 (2-acylglycerophosphotidate, n-C14:1) (LPLIPAL2A141), EC 3.1.1.5
   2-tetradec-7-enoyl-sn-glycerol 3-phosphate + H2O -> Glycerol 3-phosphate + 2 H+ + Tetradecenoate (n-C14:1)  (cytosol)
   Genes: pldB

136. Lysophospholipase L2 (2-acylglycerophosphotidate, n-C16:0) (LPLIPAL2A160), EC 3.1.1.5
   2-hexadecanoyl-sn-glycerol 3-phosphate + H2O -> Glycerol 3-phosphate + 2 H+ + Hexadecanoate (n-C16:0)  (cytosol)
   Genes: pldB

137. Lysophospholipase L2 (2-acylglycerophosphotidate, n-C16:1) (LPLIPAL2A161)
   2-hexadec-9-enoyl-sn-glycerol 3-phosphate + H2O -> Glycerol 3-phosphate + 2 H+ + Hexadecenoate (n-C16:1)  (cytosol)
   Genes: pldB

138. Lysophospholipase L2 (2-acylglycerophosphotidate, n-C18:0) (LPLIPAL2A180), EC 3.1.1.5
   2-octadecanoyl-sn-glycerol 3-phosphate + H2O -> Glycerol 3-phosphate + 2 H+ + Octadecanoate (n-C18:0)  (cytosol)
   Genes: pldB

139. Lysophospholipase L2 (2-acylglycerophosphotidate, n-C18:1) (LPLIPAL2A181)
   2-octadec-11-enoyl-sn-glycerol 3-phosphate + H2O -> Glycerol 3-phosphate + 2 H+ + Octadecenoate (n-C18:1)  (cytosol)
   Genes: pldB

140. Lysophospholipase L2 (2-acylglycerophosphoethanolamine, n-C12:0) (LPLIPAL2E120)
   2-Acyl-sn-glycero-3-phosphoethanolamine (n-C12:0) + H2O -> Dodecanoate (n-C12:0) + Sn-Glycero-3-phosphoethanolamine + H+  (cytosol)
   Genes: pldB

141. Lysophospholipase L2 (2-acylglycerophosphoethanolamine, n-C14:0) (LPLIPAL2E140)
   2-Acyl-sn-glycero-3-phosphoethanolamine (n-C14:0) + H2O -> Sn-Glycero-3-phosphoethanolamine + H+ + Tetradecanoate (n-C14:0)  (cytosol)
   Genes: pldB

142. Lysophospholipase L2 (2-acylglycerophosphoethanolamine, n-C14:1) (LPLIPAL2E141)
   2-Acyl-sn-glycero-3-phosphoethanolamine (n-C14:1) + H2O -> Sn-Glycero-3-phosphoethanolamine + H+ + Tetradecenoate (n-C14:1)  (cytosol)
   Genes: pldB

143. Lysophospholipase L2 (2-acylglycerophosphoethanolamine, n-C16:0) (LPLIPAL2E160), EC 3.1.1.5
   2-Acyl-sn-glycero-3-phosphoethanolamine (n-C16:0) + H2O -> Sn-Glycero-3-phosphoethanolamine + H+ + Hexadecanoate (n-C16:0)  (cytosol)
   Genes: pldB

144. Lysophospholipase L2 (2-acylglycerophosphoethanolamine, n-C16:1) (LPLIPAL2E161)
   2-Acyl-sn-glycero-3-phosphoethanolamine (n-C16:1) + H2O -> Sn-Glycero-3-phosphoethanolamine + H+ + Hexadecenoate (n-C16:1)  (cytosol)
   Genes: pldB

145. Lysophospholipase L2 (2-acylglycerophosphoethanolamine, n-C18:0) (LPLIPAL2E180), EC 3.1.1.5
   2-Acyl-sn-glycero-3-phosphoethanolamine (n-C18:0) + H2O -> Sn-Glycero-3-phosphoethanolamine + H+ + Octadecanoate (n-C18:0)  (cytosol)
   Genes: pldB

146. Lysophospholipase L2 (2-acylglycerophosphoethanolamine, n-C18:1) (LPLIPAL2E181)
   2-Acyl-sn-glycero-3-phosphoethanolamine (n-C18:1) + H2O -> Sn-Glycero-3-phosphoethanolamine + H+ + Octadecenoate (n-C18:1)  (cytosol)
   Genes: pldB

147. Lysophospholipase L2 (2-acylglycerophosphoglycerol, n-C12:0) (LPLIPAL2G120)
   2-Acyl-sn-glycero-3-phosphoglycerol (n-C12:0) + H2O -> Dodecanoate (n-C12:0) + Glycerophosphoglycerol + H+  (cytosol)
   Genes: pldB

148. Lysophospholipase L2 (2-acylglycerophosphoglycerol, n-C14:0) (LPLIPAL2G140)
   2-Acyl-sn-glycero-3-phosphoglycerol (n-C14:0) + H2O -> Glycerophosphoglycerol + H+ + Tetradecanoate (n-C14:0)  (cytosol)
   Genes: pldB

149. Lysophospholipase L2 (2-acylglycerophosphoglycerol, n-C14:1) (LPLIPAL2G141)
   2-Acyl-sn-glycero-3-phosphoglycerol (n-C14:1) + H2O -> Glycerophosphoglycerol + H+ + Tetradecenoate (n-C14:1)  (cytosol)
   Genes: pldB

150. Lysophospholipase L2 (2-acylglycerophosphoglycerol, n-C16:0) (LPLIPAL2G160)
   2-Acyl-sn-glycero-3-phosphoglycerol (n-C16:0) + H2O -> Glycerophosphoglycerol + H+ + Hexadecanoate (n-C16:0)  (cytosol)
   Genes: pldB

151. Lysophospholipase L2 (2-acylglycerophosphoglycerol, n-C16:1) (LPLIPAL2G161)
   2-Acyl-sn-glycero-3-phosphoglycerol (n-C16:1) + H2O -> Glycerophosphoglycerol + H+ + Hexadecenoate (n-C16:1)  (cytosol)
   Genes: pldB

152. Lysophospholipase L2 (2-acylglycerophosphoglycerol, n-C18:0) (LPLIPAL2G180)
   2-Acyl-sn-glycero-3-phosphoglycerol (n-C18:0) + H2O -> Glycerophosphoglycerol + H+ + Octadecanoate (n-C18:0)  (cytosol)
   Genes: pldB

153. Lysophospholipase L2 (2-acylglycerophosphoglycerol, n-C18:1) (LPLIPAL2G181)
   2-Acyl-sn-glycero-3-phosphoglycerol (n-C18:1) + H2O -> Glycerophosphoglycerol + H+ + Octadecenoate (n-C18:1)  (cytosol)
   Genes: pldB

154. Phospholipase A1 (phosphatidylethanolamine, n-C12:0) (periplasm) (PLIPA1E120pp)
   H2O + Phosphatidylethanolamine (didodecanoyl, n-C12:0) -> 2-Acyl-sn-glycero-3-phosphoethanolamine (n-C12:0) + Dodecanoate (n-C12:0) + H+  (periplasm)
   Genes: pldA

155. Phospholipase A1 (phosphatidylethanolamine, n-C14:0) (periplasm) (PLIPA1E140pp)
   H2O + Phosphatidylethanolamine (ditetradecanoyl, n-C14:0) -> 2-Acyl-sn-glycero-3-phosphoethanolamine (n-C14:0) + H+ + Tetradecanoate (n-C14:0)  (periplasm)
   Genes: pldA

156. Phospholipase A1 (phosphatidylethanolamine, n-C14:1) (periplasm) (PLIPA1E141pp)
   H2O + Phosphatidylethanolamine (ditetradec-7-enoyl, n-C14:1) -> 2-Acyl-sn-glycero-3-phosphoethanolamine (n-C14:1) + H+ + Tetradecenoate (n-C14:1)  (periplasm)
   Genes: pldA

157. Phospholipase A1 (phosphatidylethanolamine, n-C16:0) (periplasm) (PLIPA1E160pp), EC 3.1.1.32
   H2O + Phosphatidylethanolamine (dihexadecanoyl, n-C16:0) -> 2-Acyl-sn-glycero-3-phosphoethanolamine (n-C16:0) + H+ + Hexadecanoate (n-C16:0)  (periplasm)
   Genes: pldA

158. Phospholipase A1 (phosphatidylethanolamine, n-C16:1) (periplasm) (PLIPA1E161pp)
   H2O + Phosphatidylethanolamine (dihexadec-9enoyl, n-C16:1) -> 2-Acyl-sn-glycero-3-phosphoethanolamine (n-C16:1) + H+ + Hexadecenoate (n-C16:1)  (periplasm)
   Genes: pldA

159. Phosphatidylglycerol phosphate phosphatase (periplasm, n-C14:0) (PGPP120pp), EC 3.1.3.27
   H2O + Phosphatidylglycerophosphate (didodecanoyl, n-C12:0) -> Phosphatidylglycerol (didodecanoyl, n-C12:0) + Phosphate  (periplasm)
   Genes: pgpA or pgpB

160. Cardiolipin synthase (periplasmic, n-C12:0) (CLPNS120pp)
   2 Phosphatidylglycerol (didodecanoyl, n-C12:0) <-> Cardiolipin (tetradodecanoyl, n-C12:0) + Glycerol  (periplasm)
   Genes: ybhO or cls

161. Cardiolipin hydrolase (periplasm, n-C12:0) (CLPNH120pp)
   Cardiolipin (tetradodecanoyl, n-C12:0) + H2O -> H+ + 1,2-didodecanoyl-sn-glycerol 3-phosphate + Phosphatidylglycerol (didodecanoyl, n-C12:0)  (periplasm)

162. Phosphatidate phosphatase (periplasmic, n-C12:0) (PAPA120pp)
   H2O + 1,2-didodecanoyl-sn-glycerol 3-phosphate -> 1,2-Diacyl-sn-glycerol (didodecanoyl, n-C12:0) + Phosphate  (periplasm)
   Genes: pgpB

163. Phospholipase A1 (phosphatidate, n-C12:0) (periplasm) (PLIPA1A120pp), EC 3.1.1.32
   H2O + 1,2-didodecanoyl-sn-glycerol 3-phosphate -> 2-dodecanoyl-sn-glycerol 3-phosphate + Dodecanoate (n-C12:0)  (periplasm)
   Genes: pldA

164. Phospholipase A2 (phosphatidate, n-C12:0) (periplasm) (PLIPA2A120pp), EC 3.1.1.4
   H2O + 1,2-didodecanoyl-sn-glycerol 3-phosphate -> 1-dodecanoyl-sn-glycerol 3-phosphate + Dodecanoate (n-C12:0) + H+  (periplasm)
   Genes: pldA

165. Lysophospholipase L1 (2-acylglycerophosphotidate, n-C12:0) (periplasm) (LPLIPAL1A120pp), EC 3.1.1.5
   1-dodecanoyl-sn-glycerol 3-phosphate + H2O -> Dodecanoate (n-C12:0) + Glycerol 3-phosphate + H+  (periplasm)
   Genes: tesA

166. Phospholipase A1 (phosphatidylglycerol, n-C12:0) (periplasm) (PLIPA1G120pp)
   H2O + Phosphatidylglycerol (didodecanoyl, n-C12:0) -> 2-Acyl-sn-glycero-3-phosphoglycerol (n-C12:0) + Dodecanoate (n-C12:0) + H+  (periplasm)
   Genes: pldA

167. Phospholipase A2 (phosphatidylglycerol, n-C12:0) (periplasm) (PLIPA2G120pp)
   H2O + Phosphatidylglycerol (didodecanoyl, n-C12:0) -> 1-Acyl-sn-glycero-3-phosphoglycerol (n-C12:0) + Dodecanoate (n-C12:0) + H+  (periplasm)
   Genes: pldA

168. Lysophospholipase L1 (2-acylglycerophosphoglycerol, n-C12:0) (periplasm) (LPLIPAL1G120pp)
   1-Acyl-sn-glycero-3-phosphoglycerol (n-C12:0) + H2O -> Dodecanoate (n-C12:0) + Glycerophosphoglycerol + H+  (periplasm)
   Genes: tesA

169. Glycerophosphodiester phosphodiesterase (Glycerophosphoglycerol) (GPDDA4pp), EC 3.1.4.46
   Glycerophosphoglycerol + H2O -> Glycerol 3-phosphate + Glycerol + H+  (periplasm)
   Genes: glpQ

170. Cardiolipin synthase (periplasmic, n-C14:0) (CLPNS140pp)
   2 Phosphatidylglycerol (ditetradecanoyl, n-C14:0) <-> Cardiolipin (tetratetradecanoyl, n-C14:0) + Glycerol  (periplasm)
   Genes: cls or ybhO

171. Cardiolipin hydrolase (periplasm, n-C14:0) (CLPNH140pp)
   Cardiolipin (tetratetradecanoyl, n-C14:0) + H2O -> H+ + 1,2-ditetradecanoyl-sn-glycerol 3-phosphate + Phosphatidylglycerol (ditetradecanoyl, n-C14:0)  (periplasm)

172. Phosphatidate phosphatase (periplasmic, n-C14:0) (PAPA140pp)
   H2O + 1,2-ditetradecanoyl-sn-glycerol 3-phosphate -> 1,2-Diacyl-sn-glycerol (ditetradecanoyl, n-C14:0) + Phosphate  (periplasm)
   Genes: pgpB

173. Phospholipase A1 (phosphatidate, n-C14:0) (periplasm) (PLIPA1A140pp), EC 3.1.1.32
   H2O + 1,2-ditetradecanoyl-sn-glycerol 3-phosphate -> 2-tetradecanoyl-sn-glycerol 3-phosphate + Tetradecanoate (n-C14:0)  (periplasm)
   Genes: pldA

174. Phospholipase A2 (phosphatidate, n-C14:0) (periplasm) (PLIPA2A140pp), EC 3.1.1.4
   H2O + 1,2-ditetradecanoyl-sn-glycerol 3-phosphate -> 1-tetradecanoyl-sn-glycerol 3-phosphate + H+ + Tetradecanoate (n-C14:0)  (periplasm)
   Genes: pldA

175. Lysophospholipase L1 (2-acylglycerophosphotidate, n-C14:0) (periplasm) (LPLIPAL1A140pp), EC 3.1.1.5
   1-tetradecanoyl-sn-glycerol 3-phosphate + H2O -> Glycerol 3-phosphate + H+ + Tetradecanoate (n-C14:0)  (periplasm)
   Genes: tesA

176. Phospholipase A1 (phosphatidylglycerol, n-C14:0) (periplasm) (PLIPA1G140pp)
   H2O + Phosphatidylglycerol (ditetradecanoyl, n-C14:0) -> 2-Acyl-sn-glycero-3-phosphoglycerol (n-C14:0) + H+ + Tetradecanoate (n-C14:0)  (periplasm)
   Genes: pldA

177. Phospholipase A2 (phosphatidylglycerol, n-C14:0) (periplasm) (PLIPA2G140pp)
   H2O + Phosphatidylglycerol (ditetradecanoyl, n-C14:0) -> 1-Acyl-sn-glycero-3-phosphoglycerol (n-C14:0) + H+ + Tetradecanoate (n-C14:0)  (periplasm)
   Genes: pldA

178. Lysophospholipase L1 (2-acylglycerophosphoglycerol, n-C14:0) (periplasm) (LPLIPAL1G140pp)
   1-Acyl-sn-glycero-3-phosphoglycerol (n-C14:0) + H2O -> Glycerophosphoglycerol + H+ + Tetradecanoate (n-C14:0)  (periplasm)
   Genes: tesA

179. Cardiolipin synthase (periplasmic, n-C14:1) (CLPNS141pp)
   2 Phosphatidylglycerol (ditetradec-7-enoyl, n-C14:1) <-> Cardiolipin (tetratetradec-7-enoyl, n-C14:1) + Glycerol  (periplasm)
   Genes: ybhO or cls

180. Cardiolipin hydrolase (periplasm, n-C14:1) (CLPNH141pp)
   Cardiolipin (tetratetradec-7-enoyl, n-C14:1) + H2O -> H+ + 1,2-ditetradec-7-enoyl-sn-glycerol 3-phosphate + Phosphatidylglycerol (ditetradec-7-enoyl, n-C14:1)  (periplasm)

181. Phosphatidate phosphatase (periplasmic, n-C14:1) (PAPA141pp)
   H2O + 1,2-ditetradec-7-enoyl-sn-glycerol 3-phosphate -> 1,2-Diacyl-sn-glycerol (ditetradec-7-enoyl, n-C14:1) + Phosphate  (periplasm)
   Genes: pgpB

182. Phospholipase A1 (phosphatidate, n-C14:1) (periplasm) (PLIPA1A141pp), EC 3.1.1.32
   H2O + 1,2-ditetradec-7-enoyl-sn-glycerol 3-phosphate -> 2-tetradec-7-enoyl-sn-glycerol 3-phosphate + Tetradecenoate (n-C14:1)  (periplasm)
   Genes: pldA

183. Phospholipase A2 (phosphatidate, n-C14:1) (periplasm) (PLIPA2A141pp), EC 3.1.1.4
   H2O + 1,2-ditetradec-7-enoyl-sn-glycerol 3-phosphate -> 1-tetradec-7-enoyl-sn-glycerol 3-phosphate + H+ + Tetradecenoate (n-C14:1)  (periplasm)
   Genes: pldA

184. Lysophospholipase L1 (2-acylglycerophosphotidate, n-C14:1) (periplasm) (LPLIPAL1A141pp), EC 3.1.1.5
   1-tetradec-7-enoyl-sn-glycerol 3-phosphate + H2O -> Glycerol 3-phosphate + H+ + Tetradecenoate (n-C14:1)  (periplasm)
   Genes: tesA

185. Phospholipase A1 (phosphatidylglycerol, n-C14:1) (periplasm) (PLIPA1G141pp)
   H2O + Phosphatidylglycerol (ditetradec-7-enoyl, n-C14:1) -> 2-Acyl-sn-glycero-3-phosphoglycerol (n-C14:1) + H+ + Tetradecenoate (n-C14:1)  (periplasm)
   Genes: pldA

186. Phospholipase A2 (phosphatidylglycerol, n-C14:1) (periplasm) (PLIPA2G141pp)
   H2O + Phosphatidylglycerol (ditetradec-7-enoyl, n-C14:1) -> 1-Acyl-sn-glycero-3-phosphoglycerol (n-C14:1) + H+ + Tetradecenoate (n-C14:1)  (periplasm)
   Genes: pldA

187. Lysophospholipase L1 (2-acylglycerophosphoglycerol, n-C14:1) (periplasm) (LPLIPAL1G141pp)
   1-Acyl-sn-glycero-3-phosphoglycerol (n-C14:1) + H2O -> Glycerophosphoglycerol + H+ + Tetradecenoate (n-C14:1)  (periplasm)
   Genes: tesA

188. Cardiolipin synthase (periplasmic, n-C16:0) (CLPNS160pp)
   2 Phosphatidylglycerol (dihexadecanoyl, n-C16:0) <-> Cardiolipin (tetrahexadecanoyl, n-C16:0) + Glycerol  (periplasm)
   Genes: ybhO or cls

189. Cardiolipin hydrolase (periplasm, n-C16:0) (CLPNH160pp)
   Cardiolipin (tetrahexadecanoyl, n-C16:0) + H2O -> H+ + 1,2-dihexadecanoyl-sn-glycerol 3-phosphate + Phosphatidylglycerol (dihexadecanoyl, n-C16:0)  (periplasm)

190. Phosphatidate phosphatase (periplasmic, n-C16:0) (PAPA160pp), EC 3.1.3.4
   H2O + 1,2-dihexadecanoyl-sn-glycerol 3-phosphate -> 1,2-Diacyl-sn-glycerol (dihexadecanoyl, n-C16:0) + Phosphate  (periplasm)
   Genes: pgpB

191. Phospholipase A1 (phosphatidate, n-C16:0) (periplasm) (PLIPA1A160pp), EC 3.1.1.32
   H2O + 1,2-dihexadecanoyl-sn-glycerol 3-phosphate -> 2-hexadecanoyl-sn-glycerol 3-phosphate + Hexadecanoate (n-C16:0)  (periplasm)
   Genes: pldA

192. Phospholipase A2 (phosphatidate, n-C16:0) (periplasm) (PLIPA2A160pp), EC 3.1.1.4
   H2O + 1,2-dihexadecanoyl-sn-glycerol 3-phosphate -> 1-hexadecanoyl-sn-glycerol 3-phosphate + H+ + Hexadecanoate (n-C16:0)  (periplasm)
   Genes: pldA

193. Lysophospholipase L1 (2-acylglycerophosphotidate, n-C16:0) (periplasm) (LPLIPAL1A160pp), EC 3.1.1.5
   1-hexadecanoyl-sn-glycerol 3-phosphate + H2O -> Glycerol 3-phosphate + H+ + Hexadecanoate (n-C16:0)  (periplasm)
   Genes: tesA

194. Phospholipase A1 (phosphatidylglycerol, n-C16:0) (periplasm) (PLIPA1G160pp)
   H2O + Phosphatidylglycerol (dihexadecanoyl, n-C16:0) -> 2-Acyl-sn-glycero-3-phosphoglycerol (n-C16:0) + H+ + Hexadecanoate (n-C16:0)  (periplasm)
   Genes: pldA

195. Phospholipase A2 (phosphatidylglycerol, n-C16:0) (periplasm) (PLIPA2G160pp)
   H2O + Phosphatidylglycerol (dihexadecanoyl, n-C16:0) -> 1-Acyl-sn-glycero-3-phosphoglycerol (n-C16:0) + H+ + Hexadecanoate (n-C16:0)  (periplasm)
   Genes: pldA

196. Lysophospholipase L1 (2-acylglycerophosphoglycerol, n-C16:0) (periplasm) (LPLIPAL1G160pp)
   1-Acyl-sn-glycero-3-phosphoglycerol (n-C16:0) + H2O -> Glycerophosphoglycerol + H+ + Hexadecanoate (n-C16:0)  (periplasm)
   Genes: tesA

197. Cardiolipin synthase (periplasmic, n-C16:1) (CLPNS161pp)
   2 Phosphatidylglycerol (dihexadec-9-enoyl, n-C16:1) <-> Cardiolipin (tetrahexadec-9-enoyl, n-C16:1) + Glycerol  (periplasm)
   Genes: cls or ybhO

198. Cardiolipin hydrolase (periplasm, n-C16:1) (CLPNH161pp)
   Cardiolipin (tetrahexadec-9-enoyl, n-C16:1) + H2O -> H+ + 1,2-dihexadec-9-enoyl-sn-glycerol 3-phosphate + Phosphatidylglycerol (dihexadec-9-enoyl, n-C16:1)  (periplasm)

199. Phosphatidate phosphatase (periplasmic, n-C16:1) (PAPA161pp)
   H2O + 1,2-dihexadec-9-enoyl-sn-glycerol 3-phosphate -> 1,2-Diacyl-sn-glycerol (dihexadec-9-enoyl, n-C16:1) + Phosphate  (periplasm)
   Genes: pgpB

200. Phospholipase A1 (phosphatidate, n-C16:1) (periplasm) (PLIPA1A161pp)
   H2O + 1,2-dihexadec-9-enoyl-sn-glycerol 3-phosphate -> 2-hexadec-9-enoyl-sn-glycerol 3-phosphate + Hexadecenoate (n-C16:1)  (periplasm)
   Genes: pldA

201. Phospholipase A2 (phosphatidate, n-C16:1) (periplasm) (PLIPA2A161pp)
   H2O + 1,2-dihexadec-9-enoyl-sn-glycerol 3-phosphate -> 1-hexadec-9-enoyl-sn-glycerol 3-phosphate + H+ + Hexadecenoate (n-C16:1)  (periplasm)
   Genes: pldA

202. Lysophospholipase L1 (2-acylglycerophosphotidate, n-C16:1) (periplasm) (LPLIPAL1A161pp)
   1-hexadec-9-enoyl-sn-glycerol 3-phosphate + H2O -> Glycerol 3-phosphate + H+ + Hexadecenoate (n-C16:1)  (periplasm)
   Genes: tesA

203. Phospholipase A1 (phosphatidylglycerol, n-C16:1) (periplasm) (PLIPA1G161pp)
   H2O + Phosphatidylglycerol (dihexadec-9-enoyl, n-C16:1) -> 2-Acyl-sn-glycero-3-phosphoglycerol (n-C16:1) + H+ + Hexadecenoate (n-C16:1)  (periplasm)
   Genes: pldA

204. Phospholipase A2 (phosphatidylglycerol, n-C16:1) (periplasm) (PLIPA2G161pp)
   H2O + Phosphatidylglycerol (dihexadec-9-enoyl, n-C16:1) -> 1-Acyl-sn-glycero-3-phosphoglycerol (n-C16:1) + H+ + Hexadecenoate (n-C16:1)  (periplasm)
   Genes: pldA

205. Lysophospholipase L1 (2-acylglycerophosphoglycerol, n-C16:1) (periplasm) (LPLIPAL1G161pp)
   1-Acyl-sn-glycero-3-phosphoglycerol (n-C16:1) + H2O -> Glycerophosphoglycerol + H+ + Hexadecenoate (n-C16:1)  (periplasm)
   Genes: tesA

206. Cardiolipin synthase (periplasmic, n-C18:0) (CLPNS180pp)
   2 Phosphatidylglycerol (dioctadecanoyl, n-C18:0) <-> Cardiolipin (tetraoctadecanoyl, n-C18:0) + Glycerol  (periplasm)
   Genes: ybhO or cls

207. Cardiolipin hydrolase (periplasm, n-C18:0) (CLPNH180pp)
   Cardiolipin (tetraoctadecanoyl, n-C18:0) + H2O -> H+ + 1,2-dioctadecanoyl-sn-glycerol 3-phosphate + Phosphatidylglycerol (dioctadecanoyl, n-C18:0)  (periplasm)

208. Phosphatidate phosphatase (periplasmic, n-C18:0) (PAPA180pp)
   H2O + 1,2-dioctadecanoyl-sn-glycerol 3-phosphate -> 1,2-Diacyl-sn-glycerol (dioctadecanoyl, n-C18:0) + Phosphate  (periplasm)
   Genes: pgpB

209. Phospholipase A1 (phosphatidate, n-C18:0) (periplasm) (PLIPA1A180pp), EC 3.1.1.32
   H2O + 1,2-dioctadecanoyl-sn-glycerol 3-phosphate -> 2-octadecanoyl-sn-glycerol 3-phosphate + Octadecanoate (n-C18:0)  (periplasm)
   Genes: pldA

210. Phospholipase A2 (phosphatidate, n-C18:0) (periplasm) (PLIPA2A180pp), EC 3.1.1.4
   H2O + 1,2-dioctadecanoyl-sn-glycerol 3-phosphate -> 1-octadecanoyl-sn-glycerol 3-phosphate + H+ + Octadecanoate (n-C18:0)  (periplasm)
   Genes: pldA

211. Lysophospholipase L1 (2-acylglycerophosphotidate, n-C18:0) (periplasm) (LPLIPAL1A180pp), EC 3.1.1.5
   1-octadecanoyl-sn-glycerol 3-phosphate + H2O -> Glycerol 3-phosphate + H+ + Octadecanoate (n-C18:0)  (periplasm)
   Genes: tesA

212. Phospholipase A1 (phosphatidylglycerol, n-C18:0) (periplasm) (PLIPA1G180pp)
   H2O + Phosphatidylglycerol (dioctadecanoyl, n-C18:0) -> 2-Acyl-sn-glycero-3-phosphoglycerol (n-C18:0) + H+ + Octadecanoate (n-C18:0)  (periplasm)
   Genes: pldA

213. Phospholipase A2 (phosphatidylglycerol, n-C18:0) (periplasm) (PLIPA2G180pp)
   H2O + Phosphatidylglycerol (dioctadecanoyl, n-C18:0) -> 1-Acyl-sn-glycero-3-phosphoglycerol (n-C18:0) + H+ + Octadecanoate (n-C18:0)  (periplasm)
   Genes: pldA

214. Lysophospholipase L1 (2-acylglycerophosphoglycerol, n-C18:0) (periplasm) (LPLIPAL1G180pp)
   1-Acyl-sn-glycero-3-phosphoglycerol (n-C18:0) + H2O -> Glycerophosphoglycerol + H+ + Octadecanoate (n-C18:0)  (periplasm)
   Genes: tesA

215. Cardiolipin synthase (periplasmic, n-C18:1) (CLPNS181pp)
   2 Phosphatidylglycerol (dioctadec-11-enoyl, n-C18:1) <-> Cardiolipin (tetraoctadec-11-enoyl, n-C18:1) + Glycerol  (periplasm)
   Genes: ybhO or cls

216. Cardiolipin hydrolase (periplasm, n-C18:1) (CLPNH181pp)
   Cardiolipin (tetraoctadec-11-enoyl, n-C18:1) + H2O -> H+ + 1,2-dioctadec-11-enoyl-sn-glycerol 3-phosphate + Phosphatidylglycerol (dioctadec-11-enoyl, n-C18:1)  (periplasm)

217. Phosphatidate phosphatase (periplasmic, n-C18:1) (PAPA181pp)
   H2O + 1,2-dioctadec-11-enoyl-sn-glycerol 3-phosphate -> 1,2-Diacyl-sn-glycerol (dioctadec-11-enoyl, n-C18:1) + Phosphate  (periplasm)
   Genes: pgpB

218. Phospholipase A1 (phosphatidate, n-C18:1) (periplasm) (PLIPA1A181pp)
   H2O + 1,2-dioctadec-11-enoyl-sn-glycerol 3-phosphate -> 2-octadec-11-enoyl-sn-glycerol 3-phosphate + Octadecenoate (n-C18:1)  (periplasm)
   Genes: pldA

219. Phospholipase A2 (phosphatidate, n-C18:1) (periplasm) (PLIPA2A181pp)
   H2O + 1,2-dioctadec-11-enoyl-sn-glycerol 3-phosphate -> 1-octadec-11-enoyl-sn-glycerol 3-phosphate + H+ + Octadecenoate (n-C18:1)  (periplasm)
   Genes: pldA

220. Lysophospholipase L1 (2-acylglycerophosphotidate, n-C18:1) (periplasm) (LPLIPAL1A181pp)
   1-octadec-11-enoyl-sn-glycerol 3-phosphate + H2O -> Glycerol 3-phosphate + H+ + Octadecenoate (n-C18:1)  (periplasm)
   Genes: tesA

221. Phospholipase A1 (phosphatidylglycerol, n-C18:1) (periplasm) (PLIPA1G181pp)
   H2O + Phosphatidylglycerol (dioctadec-11-enoyl, n-C18:1) -> 2-Acyl-sn-glycero-3-phosphoglycerol (n-C18:1) + H+ + Octadecenoate (n-C18:1)  (periplasm)
   Genes: pldA

222. Phospholipase A2 (phosphatidylglycerol, n-C18:1) (periplasm) (PLIPA2G181pp)
   H2O + Phosphatidylglycerol (dioctadec-11-enoyl, n-C18:1) -> 1-Acyl-sn-glycero-3-phosphoglycerol (n-C18:1) + H+ + Octadecenoate (n-C18:1)  (periplasm)
   Genes: pldA

223. Lysophospholipase L1 (2-acylglycerophosphoglycerol, n-C18:1) (periplasm) (LPLIPAL1G181pp)
   1-Acyl-sn-glycero-3-phosphoglycerol (n-C18:1) + H2O -> Glycerophosphoglycerol + H+ + Octadecenoate (n-C18:1)  (periplasm)
   Genes: tesA

224. Phosphatidylglycerol phosphate phosphatase (periplasm, n-C14:0) (PGPP140pp)
   H2O + Phosphatidylglycerophosphate (ditetradecanoyl, n-C14:0) -> Phosphatidylglycerol (ditetradecanoyl, n-C14:0) + Phosphate  (periplasm)
   Genes: pgpA or pgpB

225. Phospholipase A1 (phosphatidylethanolamine, n-C18:0) (periplasm) (PLIPA1E180pp), EC 3.1.1.32
   H2O + Phosphatidylethanolamine (dioctadecanoyl, n-C18:0) -> 2-Acyl-sn-glycero-3-phosphoethanolamine (n-C18:0) + H+ + Octadecanoate (n-C18:0)  (periplasm)
   Genes: pldA

226. Phospholipase A1 (phosphatidylethanolamine, n-C18:1) (periplasm) (PLIPA1E181pp)
   H2O + Phosphatidylethanolamine (dioctadec-11-enoyl, n-C18:1) -> 2-Acyl-sn-glycero-3-phosphoethanolamine (n-C18:1) + H+ + Octadecenoate (n-C18:1)  (periplasm)
   Genes: pldA

227. Phosphatidylglycerol phosphate phosphatase (periplasm, n-C14:1) (PGPP141pp)
   H2O + Phosphatidylglycerophosphate (ditetradec-7-enoyl, n-C14:1) -> Phosphatidylglycerol (ditetradec-7-enoyl, n-C14:1) + Phosphate  (periplasm)
   Genes: pgpA or pgpB

228. Phosphatidylglycerol phosphate phosphatase (periplasm, n-C16:0) (PGPP160pp), EC 3.1.3.27
   H2O + Phosphatidylglycerophosphate (dihexadecanoyl, n-C16:0) -> Phosphatidylglycerol (dihexadecanoyl, n-C16:0) + Phosphate  (periplasm)
   Genes: pgpA or pgpB

229. Phosphatidylglycerol phosphate phosphatase (periplasm, n-C16:1) (PGPP161pp), EC 3.1.3.27
   H2O + Phosphatidylglycerophosphate (dihexadec-9-enoyl, n-C16:1) -> Phosphatidylglycerol (dihexadec-9-enoyl, n-C16:1) + Phosphate  (periplasm)
   Genes: pgpA or pgpB

230. Phosphatidylglycerol phosphate phosphatase (periplasm, n-C18:0) (PGPP180pp), EC 3.1.3.27
   H2O + Phosphatidylglycerophosphate (dioctadecanoyl, n-C18:0) -> Phosphatidylglycerol (dioctadecanoyl, n-C18:0) + Phosphate  (periplasm)
   Genes: pgpA or pgpB

231. Phosphatidylglycerol phosphate phosphatase (periplasm, n-C18:1) (PGPP181pp), EC 3.1.3.27
   H2O + Phosphatidylglycerophosphate (dioctadec-11-enoyl, n-C18:1) -> Phosphatidylglycerol (dioctadec-11-enoyl, n-C18:1) + Phosphate  (periplasm)
   Genes: pgpA or pgpB

232. Phospholipase A2 (phosphatidylethanolamine, n-C12:0) (periplasm) (PLIPA2E120pp)
   H2O + Phosphatidylethanolamine (didodecanoyl, n-C12:0) -> 1-Acyl-sn-glycero-3-phosphoethanolamine (n-C12:0) + Dodecanoate (n-C12:0) + H+  (periplasm)
   Genes: pldA

233. Lysophospholipase L1 (2-acylglycerophosphoethanolamine, n-C12:0) (periplasm) (LPLIPAL1E120pp)
   1-Acyl-sn-glycero-3-phosphoethanolamine (n-C12:0) + H2O -> Dodecanoate (n-C12:0) + Sn-Glycero-3-phosphoethanolamine + H+  (periplasm)
   Genes: tesA

234. Glycerophosphodiester phosphodiesterase (Glycerophosphoethanolamine) (GPDDA2pp), EC 3.1.4.46, 3.1.4.2
   Sn-Glycero-3-phosphoethanolamine + H2O -> Ethanolamine + Glycerol 3-phosphate + H+  (periplasm)
   Genes: glpQ

235. Phospholipase A2 (phosphatidylethanolamine, n-C14:0) (periplasm) (PLIPA2E140pp)
   H2O + Phosphatidylethanolamine (ditetradecanoyl, n-C14:0) -> 1-Acyl-sn-glycero-3-phosphoethanolamine (n-C14:0) + H+ + Tetradecanoate (n-C14:0)  (periplasm)
   Genes: pldA

236. Lysophospholipase L1 (2-acylglycerophosphoethanolamine, n-C14:0) (periplasm) (LPLIPAL1E140pp)
   1-Acyl-sn-glycero-3-phosphoethanolamine (n-C14:0) + H2O -> Sn-Glycero-3-phosphoethanolamine + H+ + Tetradecanoate (n-C14:0)  (periplasm)
   Genes: tesA

237. Phospholipase A2 (phosphatidylethanolamine, n-C14:1) (periplasm) (PLIPA2E141pp)
   H2O + Phosphatidylethanolamine (ditetradec-7-enoyl, n-C14:1) -> 1-Acyl-sn-glycero-3-phosphoethanolamine (n-C14:1) + H+ + Tetradecenoate (n-C14:1)  (periplasm)
   Genes: pldA

238. Lysophospholipase L1 (2-acylglycerophosphoethanolamine, n-C14:1) (periplasm) (LPLIPAL1E141pp)
   1-Acyl-sn-glycero-3-phosphoethanolamine (n-C14:1) + H2O -> Sn-Glycero-3-phosphoethanolamine + H+ + Tetradecenoate (n-C14:1)  (periplasm)
   Genes: tesA

239. Phospholipase A2 (phosphatidylethanolamine, n-C16:0) (periplasm) (PLIPA2E160pp)
   H2O + Phosphatidylethanolamine (dihexadecanoyl, n-C16:0) -> 1-Acyl-sn-glycero-3-phosphoethanolamine (n-C16:0) + H+ + Hexadecanoate (n-C16:0)  (periplasm)
   Genes: pldA

240. Lysophospholipase L1 (2-acylglycerophosphoethanolamine, n-C16:0) (periplasm) (LPLIPAL1E160pp)
   1-Acyl-sn-glycero-3-phosphoethanolamine (n-C16:0) + H2O -> Sn-Glycero-3-phosphoethanolamine + H+ + Hexadecanoate (n-C16:0)  (periplasm)
   Genes: tesA

241. Phospholipase A2 (phosphatidylethanolamine, n-C16:1) (periplasm) (PLIPA2E161pp)
   H2O + Phosphatidylethanolamine (dihexadec-9enoyl, n-C16:1) -> 1-Acyl-sn-glycero-3-phosphoethanolamine (n-C16:1) + H+ + Hexadecenoate (n-C16:1)  (periplasm)
   Genes: pldA

242. Lysophospholipase L1 (2-acylglycerophosphoethanolamine, n-C16:1) (periplasm) (LPLIPAL1E161pp)
   1-Acyl-sn-glycero-3-phosphoethanolamine (n-C16:1) + H2O -> Sn-Glycero-3-phosphoethanolamine + H+ + Hexadecenoate (n-C16:1)  (periplasm)
   Genes: tesA

243. Phospholipase A2 (phosphatidylethanolamine, n-C18:0) (periplasm) (PLIPA2E180pp)
   H2O + Phosphatidylethanolamine (dioctadecanoyl, n-C18:0) -> 1-Acyl-sn-glycero-3-phosphoethanolamine (n-C18:0) + H+ + Octadecanoate (n-C18:0)  (periplasm)
   Genes: pldA

244. Lysophospholipase L1 (2-acylglycerophosphoethanolamine, n-C18:0) (periplasm) (LPLIPAL1E180pp)
   1-Acyl-sn-glycero-3-phosphoethanolamine (n-C18:0) + H2O -> Sn-Glycero-3-phosphoethanolamine + H+ + Octadecanoate (n-C18:0)  (periplasm)
   Genes: tesA

245. Phospholipase A2 (phosphatidylethanolamine, n-C18:1) (periplasm) (PLIPA2E181pp)
   H2O + Phosphatidylethanolamine (dioctadec-11-enoyl, n-C18:1) -> 1-Acyl-sn-glycero-3-phosphoethanolamine (n-C18:1) + H+ + Octadecenoate (n-C18:1)  (periplasm)
   Genes: pldA

246. Lysophospholipase L1 (2-acylglycerophosphoethanolamine, n-C18:1) (periplasm) (LPLIPAL1E181pp)
   1-Acyl-sn-glycero-3-phosphoethanolamine (n-C18:1) + H2O -> Sn-Glycero-3-phosphoethanolamine + H+ + Octadecenoate (n-C18:1)  (periplasm)
   Genes: tesA